OR5K4 (Homo sapiens): relations recorded in Comparative Toxicogenomics Database
Pathway Commons computed the links between genes from records about chemicals. Many just mean that two genes share a chemical or a treatment in the cited papers.

OR5K4 is affected by 2-palmitoylglycerol [PMID 37199045]; CGP 52608 [PMID 28238834]; aflatoxin B1 [PMID 27153756]; benzo[a]pyrene [PMID 27901495].
OR5K4 is in a complex with RORA.